Curated chemical-gene interactions, Comparative Toxicogenomics Database
Organism: Rattus norvegicus

Interactions in context:
- the compound affects the reaction [1,2-Dimethylhydrazine results in increased mutagenesis of CTNNB1 gene] (PMID 12628520)
- [the compound affects the reaction [1,2-Dimethylhydrazine results in increased mutagenesis of CTNNB1 gene]] inhibits the reaction [GSK3B protein results in increased phosphorylation of and results in increased ubiquitination of CTNNB1 protein] (PMID 12628520, 12628520)
- the compound affects the reaction [2-amino-3-methylimidazo(4,5-f)quinoline results in increased mutagenesis of CTNNB1 gene] (PMID 12628520)
- [the compound affects the reaction [2-amino-3-methylimidazo(4,5-f)quinoline results in increased mutagenesis of CTNNB1 gene]] inhibits the reaction [GSK3B protein results in increased phosphorylation of and results in increased ubiquitination of CTNNB1 protein] (PMID 12628520, 12628520)
- the compound inhibits the reaction [Cyclophosphamide results in increased mutagenesis of TP53 exon] (PMID 19227835)

Compound: chlorophyllin (MeSH C007020)
